Reaction: H2O + N-Acetyl-L-isoleucine <-> L-Isoleucine + Acetate (SABIO-RK)

Lactococcus lactis subsp. cremoris: aminoacylase (EC 3.5.1.14), Q9AH13. Source: Purification and characterisation of a lactococcal aminoacylase (PMID 12682714).
  H2O + N-Acetyl-L-isoleucine => L-Isoleucine + Acetate; rate law Michaelis-Menten; recombinant; pH 7, 30 °C; concentration(L-Isoleucine) 0.001 to 0.04 M, concentration(unknown compound) 0.02 mg/ml, Vmax 0.00343 ± 0.0002433 mol s^-1 g^-1, Km(L-Isoleucine) 0.0031 ± 0.0002 M